# tRNA (uracil-5-)-methyltransferase (trmA, PA4720); also called tRNA(M-5-U54)-methyltransferase, RUMT

Organism: Pseudomonas aeruginosa PAO1
General function: Involved in tRNA (uracil-5-)-methyltransferase activity
Specific function: Catalyzes the formation of 5-methyl-uridine at position 54 (M-5-U54) in all tRNAs

## Metabolites
S-Adenosylhomocysteine

## Gene Ontology
Function: catalytic activity; methyltransferase activity; RNA methyltransferase activity; S-adenosylmethionine-dependent methyltransferase activity; transferase activity; transferase activity, transferring one-carbon groups; tRNA (uracil-5-)-methyltransferase activity
Process: cellular macromolecule metabolic process; macromolecule metabolic process; metabolic process; ncRNA metabolic process; RNA metabolic process; RNA processing; tRNA metabolic process; tRNA processing